Curated chemical-gene interactions, Comparative Toxicogenomics Database
Organism: Homo sapiens

The compound results in decreased activity of protein:
- CES1, CES2 (PMID 38670244)
- SLC22A11 (PMID 38761188)

Interactions in context:
- the compound inhibits the reaction [SLC22A11 protein results in increased uptake of Thyroxine] (PMID 38761188)

Compound: lesinurad (MeSH C000593471)
